# Itgax-Itgb2-Icam4 complex

Organism: Mus musculus
Source: CORUM
Purification: affinity chromatography technologies
Reference: PMID 16985175

Inhibition of erythrophagocytosis by anti-ICAM-4 and anti-integrin antibodies suggests a role for these interactions in removal of senescent red cells.

Subunits (3):
- Icam4 (intercellular adhesion molecule 4): Intercellular adhesion molecule 4 
- Itgax (integrin alpha X): Integrin alpha-X
- Itgb2 (integrin beta 2): Integrin beta-2 

Functions: cell adhesion
